FigS4-Dleft.ode (SBML model, repository matthiaskoenig/sbmlutils)

XPP model
This model was converted from XPP ode format to SBML using sbmlutils-0.1.5a6.
# XPP scripts for supplementary Figure S4D left of # Maex R, Grinevich VP, Grinevich V, Budygin E, Bencherif M, Gutkin B (2014) # Understanding the role a7 nicotinic receptors play in dopamine efflux # in nucleus accumbens. ACS Chemical Neuroscience 5, 1032-1040. # # Desensitization model of Figure 2B; # simulating the effect of pre-applying a positive allosteric modulator before the partial agonist TC-7020 is applied (green) # or the effect of single application of an intrinsically active PAM such as 4BP-TQS (a nondensensitizing agonist) (red).
# Output is accumbal dopamine concentration in microM.
# Naming conventions # # V_ = membrane voltage of (neuron or neuron population) # R_ = release of (transmitter) # C_ = concentration of (transmitter) # I_ = membrane current of (channel or receptor) # P_ = presynatic membrane current of (receptor) # tau_ = time-constant of # tmin_ = minimum value of time-constant of # tmax_ = maximum value of time-constant of # inf_ = steady-state value of # act_ = level of activation of (receptor) # des_ = level of desensitisation of (receptor) # w_ = weight of # EC50_ = halfmax concentration of steady-state response # Ktau_ = halfmax concentration of time-constant # stim_ = stimulation by
# glu = glutamate or glu-ergic neuron (population) # dop = dopamine or dopamine-ergic neuron (population) # gab = gaba or gaba-ergic neuron (population) # ach = acetylcholine # nic = nicotine # a7 = alpha7-type nicACh receptor # a4b2 = alpha4-beta2-type nicACh receptor # bas = basal #
# Units # time seconds # concentration microMolar (nanoMolar in printed figures)
# Transfer functions (input-output) # sigmoid f(x) = 1/(1 + exp(-x)) # halfwave rectification hwr(x) = heav(x) * x # clipped at 0 and 1 clip(x) = (1 + (x-1) * (heav (1-x))) * heav(x) # Hill equation # Hill(x,K,n) = 1 / (1 + (K/x)^n) Hill(x,K,n) = x^n / (x^n + K^n) # competitive Hill ---THIS IS NEW and allows for competitive inhibition between up to three compounds --- compHill(x,y,z,wx,wy,wz,Kx,Ky,Kz,n) = \ (wx * x^n/(x^n + Kx^n * (1 + (y/Ky)^n + (z/Kz)^n))) + \ (wy * y^n/(y^n + Ky^n * (1 + (x/Kx)^n + (z/Kz)^n))) + \ (wz * z^n/(z^n + Kz^n * (1 + (x/Kx)^n + (y/Ky)^n))) # rectangular pulse rect_pulse(t,from,to,amp) = amp * (heav (t-from) - heav (t-to))
# THE MODEL (some of this code is based on Graupner & Gutkin)
# We now have two neuron populations sharing inputs from # glu neurons (mostly a7-driven) and through a4b2 receptors. # The parameter coefficients r and s specify the balance # between these inputs.
par s=0.8,r=0.8
# the dynamics of the dopaminergic neuron population V_dop
V_dop' = (-V_dop - I_gab + hwr (I_basDop + s*I_glu + r*I_b2)) / tau_Vdop
par tau_Vdop=0.02,I_basDop=0.1 aux aux_hwr=hwr (I_basDop + s*I_glu + r*I_b2)
# the dynamics of the gaba-ergic neuron population V_gab
V_gab' = (-V_gab + hwr ((1-s)*I_glu + (1-r)*I_b2)) / tau_Vgab
par tau_Vgab=0.02
# the (stationary) glutamatergic input I_glu to dopamine (and GABA) neurons
I_glu = w_glu * clip (V_glu + P_glu)
par w_glu=1,V_glu=0.1
# the (varying) gaba-ergic input I_gab to dopamine neurons
I_gab = w_gab * clip (V_gab + I_basGab)
aux auxI_gab=I_gab par w_gab=1.5 par I_basGab=-0.05 aux auxI_gab=I_gab
# the presynaptic facilitation of glu input to dopamine (and GABA) neurons
P_glu = P_a7
# the dynamics of presynaptic a7 receptors (same single variable for # glu inputs to dopamine cells in VTA and medium spiny neurons in striatum)
# HERE WE ABOLISH THE DESENSITIZATION TO SIMULATE THE PAM EFFECT # P_a7 = act_a7 * (1 - des_a7) P_a7 = act_a7
aux auxP_a7=P_a7 aux auxact_a7=act_a7 aux auxsen_a7=1-des_a7
# /* activation of alpha7 */
act_a7' = (- act_a7 + inf_actA7) / tau_actA7
inf_actA7 = compHill(C_ach, C_nic, C_agA7, \ 1, w_actNicA7, w_actAgA7, \ EC50_A7ach, EC50_A7nic, EC50_A7ag, Hill_actA7)
par EC50_A7=80 par EC50_A7ach=68 par EC50_A7nic=13 par Hill_actA7=1.73 par EC50_A7ag=0.03 par w_actNicA7=0.8 par w_actAgA7=0.3 par tau_actA7=0.005
# WE CAN IN ADDITION PUT THE EFFICACY TO 100 % TO SIMULATE THE EFFECT OF AN INTRINSICALLY ACTIVE PAM. # par w_actAgA7=1.0
# /* desensitisation of alpha7 */
des_a7' = (- des_a7 + inf_desA7) / tau_desA7
inf_desA7 = compHill( 0, C_nic, C_agA7, \ 1, 1, 1, \ 1, IC50_A7nic, IC50_A7ag, Hill_desA7)
par IC50_A7nic=1.3 par Hill_desA7=2
par IC50_A7ag=0.002
tau_desA7 = tmin_desA7 + \ tmax_desA7 * (1 - inf_desA7) aux aux_tdA7=tau_desA7
par tmin_desA7=0.05 par tmax_desA7=120
# the dynamics of somatic a4b2 receptors on the soma/dendrite of dopamine neurons
I_b2 = act_b2 * (1 - des_b2)
aux auxI_b2=I_b2 aux auxact_b2=act_b2 aux auxsen_b2=1-des_b2
# /* activation of alpha4beta2 */
act_b2' = (- act_b2 + inf_actB2) / tau_actB2
inf_actB2 = compHill(C_ach, C_nic, C_agB2, \ 1, w_actNicB2, w_actAgB2, \ EC50_B2ach, EC50_B2nic, EC50_B2ag, Hill_actB2)
par EC50_actB2=30 par EC50_B2ach=30 par EC50_B2ag=30 par EC50_B2nic=0.23 par Hill_actB2=1.05 par w_actNicB2=2 par w_actAgB2=1 par tau_actB2=0.005
# /* desensitisation */
des_b2' = (- des_b2 + inf_desB2) / tau_desB2
inf_desB2 = Hill (C_nic + C_agB2, EC50_desB2, Hill_desB2)
tau_desB2 = tmin_desB2 + \ tmax_desB2 * Hill (Ktau_desB2, C_nic + C_agB2, Htau_desB2)
aux aux_tdB2=tau_desB2
par EC50_desB2=0.061 par Hill_desB2=0.5 par tmin_desB2=0.5 par tmax_desB2=600 par Ktau_desB2=0.11 par Htau_desB2=3
# the dynamics of dopamine release AND RE-UPTAKE # This is a bit complicated because for a fair comparison, all dopamine levels # are normalized to the same fixed baseline (about 50 nanoMolar). Hence we assume # that homeostatic mechanisms are at work that keep the baseline fixed under variable # parameter conditions (mostly varying cholinergic tones).
R_dop' = (C_basDop * (1 + (V_dop-ss_Vdop) / ss_Vdop) - R_dop) / tau_Rdop - R_dop * Vmax_Rdop / (R_dop + EC50_Rdop)
par tau_Rdop=0.2,P_a7bas=0.01 par C_basDop=0.1 # the following values are from Chen and Budygin 2007 par Vmax_Rdop=1.3 par EC50_Rdop=0.2
# the physiological (ach) and pharmacological (nic, specific a7 and a4b2 agonists) stimuli
# /* acetylcoline */ par C_ach=20
# /* nicotine */ stim_nic = bas_nic + rect_pulse (t, 66, 67, dose_Nic) par dose_Nic=5
# we now simulate an alpha function as a second-order ode # the alpha-function is area normalized # to calculate its peak, take amplitude and divide by 10*e
C_nic_nic' = (-C_nic_nic + stim_nic)/tau1_nic C_nic' = (-C_nic + C_nic_nic)/tau2_nic
par tau1_nic=10,tau2_nic=10,bas_nic=0
# /* alpha7 agonist */
stim_a7 = rect_pulse (t, 36, 37, dose_Aga7) par dose_Aga7=0.3
C_agA7A7' = (-C_agA7A7 + stim_a7) / tau1_agA7 C_agA7' = (-C_agA7 + C_agA7A7) / tau2_agA7
par tau1_agA7=10,tau2_agA7=10
# /* alpha4 beta2 agonist */
stim_b2 = rect_pulse (t, 60, 61, 0) C_agB2' = (-C_agB2 + stim_b2) / tau_agB2
par tau_agB2=10
# /* calculating the steady-states (in reverse order) */ ss_Ib2 = compHill( C_ach, 0, 0, \ 1, w_actNicB2, w_actAgB2, \ EC50_B2ach, EC50_B2nic, EC50_B2ag, Hill_actB2) ss_Pa7 = compHill( C_ach, 0, 0, \ 1, w_actNicA7, w_actAgA7, \ EC50_A7ach, EC50_A7nic, EC50_A7ag, Hill_actA7) ss_Pglu = ss_Pa7 ss_Iglu = w_glu * clip (V_glu + ss_Pglu) ss_Vgab = hwr ((1-s)*ss_Iglu + (1-r)*ss_Ib2) ss_Igab = w_gab * clip (ss_Vgab + I_basGab) ss_Vdop = - ss_Igab + hwr (I_basDop + s*ss_Iglu + r*ss_Ib2) # aux auxss_Vdop=ss_Vdop
# the initial conditions act_a7(0)=0 des_a7(0)=0 act_b2(0)=0 des_b2(0)=0 V_dop(0)=0 V_gab(0)=0 C_nic(0)=bas_nic C_nic_nic(0)=bas_nic
# the numerical parameters @ MAXSTOR=500000 @ BOUNDS=1e+8 @ DT=0.005 @ TOTAL=150 @ xlo=20 @ xhi=120 @ ylo=0 @ yhi=0.12 @ METHOD=rk @ NJMP=20 @ YP=r_dop done
This file has been produced by sbmlutils.
Copyright © 2017 Matthias Koenig
Redistribution and use of any part of this model, with or without modification, are permitted provided that the following conditions are met:
Redistributions of this SBML file must retain the above copyright notice, this list of conditions and the following disclaimer.
Redistributions in a different form must reproduce the above copyright notice, this list of conditions and the following disclaimer in the documentation and/or other materials provided with the distribution.


Rules and equations
- d(v_dop)/dt = (-v_dop - i_gab + hwr(i_basdop + s * i_glu + r * i_b2)) / tau_vdop
- d(v_gab)/dt = (-v_gab + hwr((1 - s) * i_glu + (1 - r) * i_b2)) / tau_vgab
- d(act_a7)/dt = (-act_a7 + inf_acta7) / tau_acta7
- d(des_a7)/dt = (-des_a7 + inf_desa7) / tau_desa7
- d(act_b2)/dt = (-act_b2 + inf_actb2) / tau_actb2
- d(des_b2)/dt = (-des_b2 + inf_desb2) / tau_desb2
- d(r_dop)/dt = (c_basdop * (1 + (v_dop - ss_vdop) / ss_vdop) - r_dop) / tau_rdop - r_dop * vmax_rdop / (r_dop + ec50_rdop)
- d(c_nic_nic)/dt = (-c_nic_nic + stim_nic) / tau1_nic
- d(c_nic)/dt = (-c_nic + c_nic_nic) / tau2_nic
- d(c_aga7a7)/dt = (-c_aga7a7 + stim_a7) / tau1_aga7
- d(c_aga7)/dt = (-c_aga7 + c_aga7a7) / tau2_aga7
- d(c_agb2)/dt = (-c_agb2 + stim_b2) / tau_agb2
- aux_hwr = hwr(i_basdop + s * i_glu + r * i_b2)
- i_glu = w_glu * clip(v_glu + p_glu)
- i_gab = w_gab * clip(v_gab + i_basgab)
- auxi_gab = i_gab
- p_glu = p_a7
- p_a7 = act_a7
- auxp_a7 = p_a7
- auxact_a7 = act_a7
- auxsen_a7 = 1 - des_a7
- inf_acta7 = comphill(c_ach, c_nic, c_aga7, 1, w_actnica7, w_actaga7, ec50_a7ach, ec50_a7nic, ec50_a7ag, hill_acta7)
- inf_desa7 = comphill(0, c_nic, c_aga7, 1, 1, 1, 1, ic50_a7nic, ic50_a7ag, hill_desa7)
- tau_desa7 = tmin_desa7 + tmax_desa7 * (1 - inf_desa7)
- aux_tda7 = tau_desa7
- i_b2 = act_b2 * (1 - des_b2)
- auxi_b2 = i_b2
- auxact_b2 = act_b2
- auxsen_b2 = 1 - des_b2
- inf_actb2 = comphill(c_ach, c_nic, c_agb2, 1, w_actnicb2, w_actagb2, ec50_b2ach, ec50_b2nic, ec50_b2ag, hill_actb2)
- inf_desb2 = hill(c_nic + c_agb2, ec50_desb2, hill_desb2)
- tau_desb2 = tmin_desb2 + tmax_desb2 * hill(ktau_desb2, c_nic + c_agb2, htau_desb2)
- aux_tdb2 = tau_desb2
- stim_nic = bas_nic + rect_pulse(t, 66, 67, dose_nic)
- stim_a7 = rect_pulse(t, 36, 37, dose_aga7)
- stim_b2 = rect_pulse(t, 60, 61, 0)
- ss_ib2 = comphill(c_ach, 0, 0, 1, w_actnicb2, w_actagb2, ec50_b2ach, ec50_b2nic, ec50_b2ag, hill_actb2)
- ss_pa7 = comphill(c_ach, 0, 0, 1, w_actnica7, w_actaga7, ec50_a7ach, ec50_a7nic, ec50_a7ag, hill_acta7)
- ss_pglu = ss_pa7
- ss_iglu = w_glu * clip(v_glu + ss_pglu)
- ss_vgab = hwr((1 - s) * ss_iglu + (1 - r) * ss_ib2)
- ss_igab = w_gab * clip(ss_vgab + i_basgab)
- ss_vdop = -ss_igab + hwr(i_basdop + s * ss_iglu + r * ss_ib2)
- t = time

Functions
- max(x, y) = {x if x > y; otherwise y}
- min(x, y) = {x if x < y; otherwise y}
- heav(x) = {0 if x < 0; 0.5 if x = 0; 1 if x > 0; otherwise 0}
- mod(x, y) = {x - y * ceiling(x / y) if x < 0 xor y < 0; otherwise x - y * floor(x / y)}
- f(x) = 1 / (1 + exp(-x))
- hwr(x) = heav(x) * x
- clip(x) = (1 + (x - 1) * heav(1 - x)) * heav(x)
- hill(x, k, n) = x^n / (x^n + k^n)
- comphill(x, y, z, wx, wy, wz, kx, ky, kz, n) = wx * x^n / (x^n + kx^n * (1 + (y / ky)^n + (z / kz)^n)) + wy * y^n / (y^n + ky^n * (1 + (x / kx)^n + (z / kz)^n)) + wz * z^n / (z^n + kz^n * (1 + (x / kx)^n + (y / ky)^n))
- rect_pulse(t, from, to, amp) = amp * (heav(t - from) - heav(t - to))

Parameters
s (s = 0.8) = 0.8; r (r = 0.8) = 0.8; tau_vdop (tau_vdop = 0.02) = 0.02; i_basdop (i_basdop = 0.1) = 0.1; tau_vgab (tau_vgab = 0.02) = 0.02; w_glu (w_glu = 1) = 1; v_glu (v_glu = 0.1) = 0.1; w_gab (w_gab = 1.5) = 1.5; i_basgab (i_basgab = -0.05) = -0.05; ec50_a7 (ec50_a7 = 80) = 80; ec50_a7ach (ec50_a7ach = 68) = 68; ec50_a7nic (ec50_a7nic = 13) = 13
hill_acta7 (hill_acta7 = 1.73) = 1.73; ec50_a7ag (ec50_a7ag = 0.03) = 0.03; w_actnica7 (w_actnica7 = 0.8) = 0.8; w_actaga7 (w_actaga7 = 0.3) = 0.3; tau_acta7 (tau_acta7 = 0.005) = 0.005; ic50_a7nic (ic50_a7nic = 1.3) = 1.3; hill_desa7 (hill_desa7 = 2) = 2; ic50_a7ag (ic50_a7ag = 0.002) = 0.002; tmin_desa7 (tmin_desa7 = 0.05) = 0.05; tmax_desa7 (tmax_desa7 = 120) = 120; ec50_actb2 (ec50_actb2 = 30) = 30; ec50_b2ach (ec50_b2ach = 30) = 30
ec50_b2ag (ec50_b2ag = 30) = 30; ec50_b2nic (ec50_b2nic = 0.23) = 0.23; hill_actb2 (hill_actb2 = 1.05) = 1.05; w_actnicb2 (w_actnicb2 = 2) = 2; w_actagb2 (w_actagb2 = 1) = 1; tau_actb2 (tau_actb2 = 0.005) = 0.005; ec50_desb2 (ec50_desb2 = 0.061) = 0.061; hill_desb2 (hill_desb2 = 0.5) = 0.5; tmin_desb2 (tmin_desb2 = 0.5) = 0.5; tmax_desb2 (tmax_desb2 = 600) = 600; ktau_desb2 (ktau_desb2 = 0.11) = 0.11; htau_desb2 (htau_desb2 = 3) = 3
tau_rdop (tau_rdop = 0.2) = 0.2; p_a7bas (p_a7bas = 0.01) = 0.01; c_basdop (c_basdop = 0.1) = 0.1; vmax_rdop (vmax_rdop = 1.3) = 1.3; ec50_rdop (ec50_rdop = 0.2) = 0.2; c_ach (c_ach = 20) = 20; dose_nic (dose_nic = 5) = 5; tau1_nic (tau1_nic = 10) = 10; tau2_nic (tau2_nic = 10) = 10; bas_nic (bas_nic = 0) = 0; dose_aga7 (dose_aga7 = 0.3) = 0.3; tau1_aga7 (tau1_aga7 = 10) = 10
tau2_aga7 (tau2_aga7 = 10) = 10; tau_agb2 (tau_agb2 = 10) = 10; act_a7 (act_a7 = 0) = 0; des_a7 (des_a7 = 0) = 0; act_b2 (act_b2 = 0) = 0; des_b2 (des_b2 = 0) = 0; v_dop (v_dop = 0) = 0; v_gab (v_gab = 0) = 0; c_nic = 0; c_nic_nic = 0; r_dop = 0; c_aga7a7 = 0
c_aga7 = 0; c_agb2 = 0

Initial assignments
- c_nic = bas_nic
- c_nic_nic = bas_nic